Ligand: HDGF
Organism: Homo sapiens
Protein name: Hepatoma-derived growth factor

Receptors in cell-cell communication lists:
1. FAS (Tumor necrosis factor receptor superfamily member 6): listed by NicheNet v1; predicted
2. KRT1 (Keratin, type II cytoskeletal 1): listed by NicheNet v1; predicted
3. NTRK1 (High affinity nerve growth factor receptor): listed by NicheNet v1; predicted
4. THRA (Thyroid hormone receptor alpha): listed by Qiao 2014